# MKNK2

Organism: Mus musculus
Source: iPTMnet
Note: the organism is that of the substrates

Substrates (phosphorylation sites) (1):
- Eif4e (eukaryotic translation initiation factor 4E): S209 (UniProt); PMID 17689282
